conjugal transfer pilus assembly protein TraU
KEGG ortholog K12060
Symbol: traU

Functional classification:
KEGG Orthology (KO) > Brite Hierarchies > Protein families: signaling and cellular processes > Secretion system
Secretion system > Type IV secretion system > Conjugal transfer pilus assembly protein

Cross-references:
TC: 3.A.7.11.1

References:
Hamilton HL et al. Neisseria gonorrhoeae secretes chromosomal DNA via a novel type IV secretion system. Mol Microbiol 55:1704-21 (2005) doi:10.1111/j.1365-2958.2005.04521.x
